EC 6.3.1.21: phosphoribosylglycinamide formyltransferase 2 (BRENDA)
BRENDA pathways: purine metabolism
KEGG pathways: Biosynthesis of secondary metabolites; Purine metabolism
MetaCyc pathways: 5-aminoimidazole ribonucleotide biosynthesis II; superpathway of 5-aminoimidazole ribonucleotide biosynthesis

Marolewski, A.; Smith, J.M.; Benkovic, S.J. Cloning and characterization of a new purine biosynthetic enzyme: a non-folate glycinamide ribonucleotide transformylase from E. coli (1994), Biochemistry, 33, 2531-2537.
Organisms: Escherichia coli
Protein: purT (P33221)
Natural substrates and products: ATP + formate + N1-(5-phospho-beta-D-ribosyl)glycinamide -> ADP + phosphate + N2-formyl-N1-(5-phospho-beta-D-ribosyl)glycinamide
Substrates and products: radioactive assay monitoring the conversion of [14C]formate to fGAR or [alpha-32P] ATP to ADP. No activity with 10-formyl-5,8-dideazatetrahydrofolate (10-formyl-DDF), 5-formyl-THF, formyl-aminoimidazolecarboxamide ribonucleotide (fAICAR), formylmethionine, and formiminoglutamate as formyl donor. The enzyme shows a side reaction with ATP and acetate: cleavage of ATP in the presence of acetate to generate acetyl phosphate and ADP. The NMR study demonstrates that the purT GAR transformylase reaction proceeds through a transfer of atomic oxygen from formate to the 7-phosphoryl moiety of ATP. One interpretation is the intermediacy of formyl phosphate whose presence is also supported by the identification of acetyl phosphate as a product in the side reaction
Cofactors: ATP; no activity with CTP, GTP, TTP, ITP, and aminoimidazolecarboxamide ribonucleotide triphosphate (ZTP)
Metals and ions: Co2+ (can only partially substitute for Mg2+, moderate to low activity); Mg2+ (required); Mn2+ (can only partially substitute for Mg2+, low activity)
KM: steady-state kinetics; 0.0101 mM for N1-(5-phospho-beta-D-ribosyl)glycinamide (recombinant enzyme, pH 8.0, 25°C); 0.045 mM for ATP (recombinant enzyme, pH 8.0, 25°C, with formate); 0.319 mM for formate (recombinant enzyme, pH 8.0, 25°C)
kcat: 37.6 s-1 for formate (recombinant enzyme, pH 8.0, 25°C)
Specific activity: 2.6 µmol/min/mg (purified recombinant enzyme, pH 8.0, 25°C, with Mn2+); 17.3 µmol/min/mg (purified recombinant enzyme, pH 8.0, 25°C, with Co2+); 52 µmol/min/mg (purified recombinant enzyme, pH 8.0, 25°C, with Mg2+)
Function: metabolism (PurT glycinamide ribonucleotide (GAR) transformylase is an alternative to the formyl-folate utilizing purN GAR transformylase. No significant homology exists between the two transformylases. But the PurT protein shows significant homology to the PurK protein, also involved in purine biosynthesis); physiological function (PurT glycinamide ribonucleotide (GAR) transformylase is an alternative to the formyl-folate utilizing purN GAR transformylase. Biologically relevant transformation of beta-GAR into fGAR)
Subunits: x * 42000, SDS-PAGE
pH optimum: 8 (assay at)
Temperature optimum: 25 °C (assay at)
Cloning: gene purT, recombinant enzyme expression in Escherichia coli strain TX635 from plasmid pJS455
Purification: recombinant enzyme from Escherichia coli strain TX635 by streptomycin sulfate precipitation, dialysis, anion exchange chromatography, and ultrafiltration, followed by another different step of anion exchange chromatography, dialysis, and ultrafiltration
Names used: GAR transformylase; non-folate glycinamide ribonucleotide transformylase; PurT

Chen, C.; Liu, Z.; Liu, L.; Wang, J.; Jin, Q. Structural characterization of glycinamide-RNase-transformylase T from Mycobacterium tuberculosis (2020), Emerg. Microbes Infect., 9, 58-66 .
Organisms: Mycobacterium tuberculosis, Mycobacterium tuberculosis H37Rv
Protein: purT (P95197) [Mycobacterium tuberculosis, Mycobacterium tuberculosis H37Rv]
Natural substrates and products: ATP + formate + N1-(5-phospho-D-ribosyl)glycinamide -> ADP + H+ + N2-formyl-N1-(5-phospho-D-ribosyl)glycinamide + phosphate [Mycobacterium tuberculosis, Mycobacterium tuberculosis H37Rv]
Variants: E217A (the mutant loses its ATP-binding capability) [Mycobacterium tuberculosis]; R131A (the mutant loses its ATP-binding capability) [Mycobacterium tuberculosis]; S218A (the mutant loses its ATP-binding capability) [Mycobacterium tuberculosis]; V220A (the mutant loses its ATP-binding capability) [Mycobacterium tuberculosis]
Subunits: homodimer (2 * 44000, SDS-PAGE) [Mycobacterium tuberculosis]
Molecular weight: 90000 Da (gel filtration) [Mycobacterium tuberculosis]
Crystal structure: microbatch method, using 0.06 M sodium acetate, pH 4.6, 6% (w/v) PEG4000, 32% (v/v) glycerol [Mycobacterium tuberculosis]
Cloning: expressed in Escherichia coli BL21(DE3) cells [Mycobacterium tuberculosis]
Purification: Ni-NTA column chromatography, HQ20 column chromatography and Superdex S200 gel filtration [Mycobacterium tuberculosis]
Names used: GAR transformylase [Mycobacterium tuberculosis]; glycinamide-RNase-transformylase T [Mycobacterium tuberculosis]; PurT [Mycobacterium tuberculosis]

Marolewski, A.; Smith, J.; Benkovic, S. Cloning and characterization of a new purine biosynthetic enzyme a non-folate glycinamide ribonucleotide transformylase from E. coli (1994), Biochemistry, 33, 2531-2537 .
Organisms: Escherichia coli
Protein: purT (P33221)
Natural substrates and products: ATP + formate + N1-(5-phospho-beta-D-ribosyl)glycinamide -> ADP + phosphate + N2-formyl-N1-(5-phospho-beta-D-ribosyl)glycinamide
Substrates and products: radioactive assay monitoring the conversion of [14C]formate to fGAR or [alpha-32P] ATP to ADP. No activity with 10-formyl-5,8-dideazatetrahydrofolate (10-formyl-DDF), 5-formyl-THF, formyl-aminoimidazolecarboxamide ribonucleotide (fAICAR), formylmethionine, and formiminoglutamate as formyl donor. The enzyme shows a side reaction with ATP and acetate: cleavage of ATP in the presence of acetate to generate acetyl phosphate and ADP. The NMR study demonstrates that the purT GAR transformylase reaction proceeds through a transfer of atomic oxygen from formate to the 7-phosphoryl moiety of ATP. One interpretation is the intermediacy of formyl phosphate whose presence is also supported by the identification of acetyl phosphate as a product in the side reaction
Cofactors: ATP; no activity with CTP, GTP, TTP, ITP, and aminoimidazolecarboxamide ribonucleotide triphosphate (ZTP)
Metals and ions: Co2+ (can only partially substitute for Mg2+, moderate to low activity); Mg2+ (required); Mn2+ (can only partially substitute for Mg2+, low activity)
KM: steady-state kinetics; 0.0101 mM for N1-(5-phospho-beta-D-ribosyl)glycinamide (recombinant enzyme, pH 8.0, 25°C); 0.045 mM for ATP (recombinant enzyme, pH 8.0, 25°C, with formate); 0.319 mM for formate (recombinant enzyme, pH 8.0, 25°C)
kcat: 37.6 s-1 for formate (recombinant enzyme, pH 8.0, 25°C)
Specific activity: 2.6 µmol/min/mg (purified recombinant enzyme, pH 8.0, 25°C, with Mn2+); 17.3 µmol/min/mg (purified recombinant enzyme, pH 8.0, 25°C, with Co2+); 52 µmol/min/mg (purified recombinant enzyme, pH 8.0, 25°C, with Mg2+)
Function: metabolism (PurT glycinamide ribonucleotide (GAR) transformylase is an alternative to the formyl-folate utilizing purN GAR transformylase. No significant homology exists between the two transformylases. But the PurT protein shows significant homology to the PurK protein, also involved in purine biosynthesis); physiological function (PurT glycinamide ribonucleotide (GAR) transformylase is an alternative to the formyl-folate utilizing purN GAR transformylase. Biologically relevant transformation of beta-GAR into fGAR)
Subunits: x * 42000, SDS-PAGE
pH optimum: 8 (assay at)
Temperature optimum: 25 °C (assay at)
Cloning: gene purT, recombinant enzyme expression in Escherichia coli strain TX635 from plasmid pJS455
Purification: recombinant enzyme from Escherichia coli strain TX635 by streptomycin sulfate precipitation, dialysis, anion exchange chromatography, and ultrafiltration, followed by another different step of anion exchange chromatography, dialysis, and ultrafiltration
Names used: GAR transformylase; non-folate glycinamide ribonucleotide transformylase; PurT

Marolewski, A.; Mattia, K.; Warren, M.; Benkovic, S. Formyl phosphate a proposed intermediate in the reaction catalyzed by Escherichia coli PurT GAR transformylase (1997), Biochemistry, 36, 6709-6716 .
Organisms: Escherichia coli
Protein: purT (P33221)
Natural substrates and products: ATP + formate + N1-(5-phospho-beta-D-ribosyl)glycinamide -> ADP + phosphate + N2-formyl-N1-(5-phospho-beta-D-ribosyl)glycinamide
Substrates and products: ADP + acetyl phosphate -> ? (only half-reaction); ADP + carbamoyl phosphate -> ? (only half-reaction); ADP + formyl phosphate -> ? (only half-reaction); ATP + acetate + N1-(5-phospho-beta-D-ribosyl)glycinamide -> ? (only half-reaction resulting in formation of ADP and acetylphosphate); kinetic studies of the wild-type PurT enzyme demonstrate that formyl phosphate behaves as a chemically and kinetically competent intermediate. The requirement for ATP and glycinamide ribonucleotide (GAR) in these reactions is consistent with previous steady-state kinetic results, which have demonstrated that all substrates must be bound before catalysis. Kinetic analysis and positional isotope exchange studies also support the assignment of formyl phosphate as a plausible intermediate. Forward and reverse half-reactions utilizing the proposed intermediate are measured spectrophotometrically. PurT transformylase is capable of generating acetyl phosphate from ATP and acetate. The first half-reaction leads to production of acyl phosphate, the second half-reaction acylates GAR. Neither acetyl GAR nor carbamyl GAR is produced when the enzyme is incubated with ATP, GAR, and the appropriate acid. Neither the reverse first half-reaction with acetyl phosphate nor carbamyl phosphate requires GAR to be present, in contrast to the half-reactions involving formyl phosphate. No activity with aminoformate
Cofactors: ATP
Metals and ions: Mg2+ (required)
KM: steady-state kinetics; 0.0101 mM for N1-(5-phospho-beta-D-ribosyl)glycinamide (recombinant enzyme, pH 8.0, 25°C); 0.036 mM for ADP (recombinant enzyme, pH 8.0, 25°C, reaction with formyl phosphate); 0.045 mM for ATP (recombinant enzyme, pH 8.0, 25°C, with formate); 0.077 mM for ATP (recombinant enzyme, pH 8.0, 25°C, with acetate); 0.26 mM for ADP (recombinant enzyme, pH 8.0, 25°C, reaction with acetyl phosphate); 0.319 mM for formate (recombinant enzyme, pH 8.0, 25°C); 0.48 mM for acetyl phosphate (recombinant enzyme, pH 8.0, 25°C, reaction with ADP); 0.49 mM for ADP (recombinant enzyme, pH 8.0, 25°C, reaction with carbamoyl phosphate); 1.17 mM for Carbamoyl phosphate (recombinant enzyme, pH 8.0, 25°C, reaction with ADP); 1.3 mM for formyl phosphate (recombinant enzyme, pH 8.0, 25°C, reaction with ADP)
Function: evolution (The purT encoded glycinamide ribonucleotide transformylase differs from the previously known purN encoded enzyme in size, sequence, and substrates, and ATP and formate are required as opposed to formyl tetrahydrofolate); malfunction (PurT transformylase mutant G162I catalyzes the production of formyl GAR two orders of magnitude less efficiently than the wild-type enzyme. This reduced rate is apparently sufficient to sustain cell growth under limiting purine conditions); physiological function (the Escherichia coli purT encoded glycinamide ribonucleotide transformylase (GAR transformylase) serves as an alternate enzyme in the production of formyl GAR for use in de novo purine biosynthesis)
Variants: G162I (site-directed mutagenesis, the enzyme mutant releases formyl phosphate into solution, reduced activity compared to wild-type enzyme)
pH optimum: 8 (assay at)
Temperature optimum: 25 °C (assay at)
Cloning: gene purT, recombinant expression of wild-type and mutant enzymes in TX680 auxotrophic cells
Purification: recombinant wild-type and mutant enzymes from TX680 auxotrophic cells by gel filtration, anion exchange chromatography, and dialysis, to over 90% purity
Names used: GAR transformylase; glycinamide ribonucleotide transformylase; PurT

Thoden, J.B.; Firestine, S.; Nixon, A.; Benkovic, S.J.; Holden, H.M. Molecular structure of Escherichia coli PurT-encoded glycinamide ribonucleotide transformylase (2000), Biochemistry, 39, 8791-8802 .
Organisms: Escherichia coli
Protein: purT (P33221)
Reaction and mechanism: ATP + formate + N1-(5-phospho-beta-D-ribosyl)glycinamide = ADP + phosphate + N2-formyl-N1-(5-phospho-beta-D-ribosyl)glycinamide (possible catalytic mechanism for PurT transformylase. In this mechanism, the breakage of the beta-gamma phosphate bond results in a shift of the Mg2+-formyl phosphate thereby bringing the carbonyl carbon of the formyl phosphate near the amine of glycinamide ribonucleotide (GAR). Asp268 functions to deprotonate the amine of GAR, which then reacts with the carbonyl group of formyl phosphate to release phosphate and formyl-GAR)
Natural substrates and products: ATP + formate + N1-(5-phospho-beta-D-ribosyl)glycinamide -> ADP + phosphate + N2-formyl-N1-(5-phospho-beta-D-ribosyl)glycinamide
Cofactors: ATP; key amino acid side chains involved in binding the nonhydrolyzable ATP analogue AMP-PNP to the enzyme include Arg114, Lys155, Glu195, Glu203, and Glu267. Strikingly, the amino group of GAR that is formylated during the reaction lies at 2.8 A from one of the gamma-phosphoryl oxygens of the AMP-PNP
Metals and ions: Mg2+ (required)
Function: evolution (the PurT transformylase belongs to the ATP-grasp superfamily of proteins. The common theme among members of this superfamily is a catalytic reaction mechanism that requires ATP and proceeds through an acyl phosphate intermediate. All of the enzymes belonging to the ATP-grasp superfamily are composed of three structural motifs, termed the A-, B-, and C-domains, and in each case, the ATP is wedged between the B- and C-domains. Superposition of the Rossmann folds found in UDP-galactose 4-epimerase and PurT transformylase, overview); specifically in PurT transformylase, the glycinamide ribonucleotide (GAR) substrate is anchored to the protein via Glu82, Asp286, Lys355, Arg362, and Arg363. Structure analysis of the active site for PurT transformylase, overview; physiological function (in Escherichia coli, the PurT-encoded glycinamide ribonucleotide transformylase, or PurT transformylase, catalyzes an alternative formylation of glycinamide ribonucleotide (GAR) in the de novo pathway for purine biosynthesis)
Subunits: dimer (the A-domain is formed by segment Thr2-Ala122 and is dominated by a five-stranded parallel beta-pleated sheet flanked on either side by two alpha-helices. The smallest of the three structural motifs of the PurT transformylase, the B-domain is formed by Glu123-Gly196 and contains a four-stranded antiparallel beta-sheet with the strands ranging in length from three to five amino acid residues. The most complicated of the domains, the C-motif extends from Val197 to Gly392 and is composed primarily of an eight-stranded antiparallel beta-pleated sheet formed by Phe202-Ser210, Val215-Gln225, Tyr230-Gln235, Gly262-Val270, Val275-Ser281, Ala321-Ile326, Gln349-Leu352, and Gly365-Thr370. There are two additional regions of antiparallel beta-sheet formed by Gln329-Ser332 and Ile358-Ser361 and Thr336-Asp338 and Val388-Gly392, respectively. The four alpha-helices located in the C-domain range in length from four to eighteen amino acid residues. There are seven classical reverse turns in the C-domain that link these various beta-strands and alpha-helices together (three type I, one type I', one type II, one type II', and one type III). The dimeric interface is formed from regions provided by both the A- and C-domains. Enzyme structure analysis, detailed overview)
Crystal structure: purified enzyme complexed with the nonhydrolyzable ATP analogue AMP-PNP and complexed with AMP-PNP and glycinamide ribonucleotide, hanging drop vapor diffusion method, mixing of 20 mg/ml protein in 15 mM HEPES, pH 7.5, 5 mM AMP-PNP, 10 mM MgCl2, and 250 mM NaCl, in an 1:1 ratio with reservoir solution containing 18-22% w/v methyl ether poly(ethylene glycol) 5000, 100 mM MOPS, pH 6.7, and 100 mM MgCl2, 4°C, 2-3 weeks, X-ray diffraction structure determination analysis at 1.9 A resolution. For preparation of the complex with GAR, crystals grown in the presence of AMP-PNP are transferred to a solution containing 20% w/v methyl ether poly(ethylene glycol) 5000, 50 mM MgCl2, 350 mM NaCl, 2.5 mM AMP-PNP, 100 mM MOPS (pH 6.7), and 1 mM GAR, the crystals are allowed to soak for 12 h, X-ray diffraction structure determination analysis at 1.75 A resolution. Structure modelling, detailed overview
Cloning: gene purT, recombinant overexpression of the enzyme in Escherichia coli strain BL21(DE3)
Purification: recombinant enzyme from Escherichia coli strain BL21(DE3) by streptomycin sulfate precipitation, anion exchange chromatography, ultrafiltration, dialysis, and gel filtration, followed by dialysis and ultrafiltration
Names used: glycinamide ribonucleotide transformylase; PurT; PurT transformylase; PurT-encoded glycinamide ribonucleotide transformylase

Jelsbak, L.; Mortensen, M.; Kilstrup, M.; Olsen, J. The in vitro redundant enzymes PurN and PurT are both essential for systemic infection of mice in Salmonella enterica serovar Typhimurium (2016), Infect. Immun., 84, 2076-2085.
Organisms: Salmonella enterica subsp. enterica serovar Typhimurium, Salmonella enterica subsp. enterica serovar Typhimurium 4/74
Protein: E8X9F0 [Salmonella enterica subsp. enterica serovar Typhimurium, Salmonella enterica subsp. enterica serovar Typhimurium 4/74]
Natural substrates and products: ATP + formate + N1-(5-phospho-beta-D-ribosyl)glycinamide -> ADP + phosphate + N2-formyl-N1-(5-phospho-beta-D-ribosyl)glycinamide [Salmonella enterica subsp. enterica serovar Typhimurium, Salmonella enterica subsp. enterica serovar Typhimurium 4/74]
Cofactors: ATP [Salmonella enterica subsp. enterica serovar Typhimurium]
Metals and ions: Mg2+ (required) [Salmonella enterica subsp. enterica serovar Typhimurium]
Function: malfunction (single mutants of Salmonella enterica serovar Typhimurium strain 4/74, created by deletion of the purN and purT genes, grow as well as the parental wild-type strain in minimal medium, while the double mutant does not grow. Mutation of purN but not purT attenuates the strain during interaction with cultured macrophages. Growth phenotypes of mutants in murine J774A.1 macrophages, overview) [Salmonella enterica subsp. enterica serovar Typhimurium]; metabolism (formate is produced from fTHF by the enzyme PurU) [Salmonella enterica subsp. enterica serovar Typhimurium]; physiological function (the enzymes PurN and PurT are both essential for systemic infection of mice in Salmonella enterica serovar Typhimurium. PurN and PurT are redundant in vitro but not in vivo) [Salmonella enterica subsp. enterica serovar Typhimurium]
Variants: single mutants of Salmonella enterica serovar Typhimurium strain 4/74 are created by deletion of the purN and purT genes, generation of different purT (encoding formyltetrahydrofolate deformylase, EC 3.5.1.10) and purU mutants. The DELTApurU/DELTApurT mutant shows increased virulence in macophages compared to wild-type, while all other mutants have reduced virulence. purN and purT mutants grow somewhat slower than the wild-type. Mutation of purN but not purT attenuates the strain during interaction with cultured macrophages. Single-gene deletions of each of the purT and purN causes in mouse infections. While the DELTApurT mutant multiplies as fast as the wild-type strain in cultured J774A.1 macrophages, net multiplication of the DELTApurN mutant is reduced approximately 50% in 20 h. The attenuation of the DELTApurT mutant is abolished by simultaneous removal of the enzyme PurU, responsible for the formation of formate, indicating that the attenuation is related to formate accumulation or wasteful consumption of formyl tetrahydrofolate by PurU [Salmonella enterica subsp. enterica serovar Typhimurium]
Names used: PurT [Salmonella enterica subsp. enterica serovar Typhimurium]

Nygaard, P.; Smith, J. Evidence for a novel glycinamide ribonucleotide transformylase in Escherichia coli (1993), J. Bacteriol., 175, 3591-3597 .
Organisms: Escherichia coli
Protein: purT (P33221)
Natural substrates and products: ATP + formate + N1-(5-phospho-beta-D-ribosyl)glycinamide -> ADP + phosphate + N2-formyl-N1-(5-phospho-beta-D-ribosyl)glycinamide
Cofactors: ATP
Metals and ions: Mg2+ (required)
Function: malfunction (mutants defective in synthesis of purN- and purT-encoded enzymes are isolated. Only strains defective in both genes require an exogenous purine source for growth. Determination of GAR transformylase T activity in vitro requires formate as the Cl donor. Growth of purN mutants is inhibited by glycine. Under these conditions GAR accumulates. Addition of purine compounds or formate prevents growth inhibition); metabolism (purN- and purT-encoded enzymes are required for synthesis of N2-formyl-N1-(5-phospho-beta-D-ribosyl)glycinamide, both enzymes may function to ensure normal purine biosynthesis. Regulation of the level of GAR transformylase T is controlled by the PurR protein and hypoxanthine. The GAR transformylase T-catalyzed reaction might provide a pathway by which formate is utilized or rescued as a C1 unit, and the activity of the two different GAR transformylases might be determined by the availability of the cofactors, formate and 10-formyl-THF)
Expression: regulation of the level of GAR transformylase T is controlled by the PurR protein and hypoxanthine. The purT operator sequence for PurR binding is similar to that reported for several pur regulons, and the gene is a single gene operon
Variants: isolation of mutants defective in GAR transformylase activity, generation of single and double null mutants of genes purT and purN, phenotypes, overview
pH optimum: 8 (assay at)
Temperature optimum: 37 °C (assay at)
Names used: GAR transformylase; GAR transformylase T; glycinamide ribonucleotide transformylase; PurT

Nagy, P.; Marolewski, A.; Benkovic, S.; Zalkin, H. Formyltetrahydrofolate hydrolase, a regulatory enzyme that functions to balance pools of tetrahydrofolate and one-carbon tetrahydrofolate adducts in Escherichia coli (1995), J. Bacteriol., 177, 1292-1298 .
Organisms: Escherichia coli
Protein: purT (P33221)
Natural substrates and products: ATP + formate + N1-(5-phospho-beta-D-ribosyl)glycinamide -> ADP + phosphate + N2-formyl-N1-(5-phospho-beta-D-ribosyl)glycinamide
Cofactors: ATP
Metals and ions: Mg2+ (required)
Function: evolution (PurT is reported to have 27% amino acid sequence similarity with PurK but none with PurN); malfunction (on the basis of the growth of purU, purN, and purU/purN mutants, it appears that PurU provides the major source of formate for the purT-dependent synthesis of 5'-phosphoribosyl-N-formylglycinamide (FGAR). Mutations in either of two pairs of genes are required to block synthesis of FGAR from GAR: purN/purT (purT encodes an alternative formate-dependent GAR transformylase) or purN/purU); metabolism (PurU provides the major source of formate for the purT-dependent synthesis of 5'-phosphoribosyl-N-formylglycinamide (FGAR)); physiological function (formate is required as the one-carbon donor for PurT-dependent synthesis of 5'-phosphoribosyl-N-formylglycinamide (FGAR) and formate is produced in a PurU-dependent reaction)
Names used: formate-dependent GAR transformylase; PurT